AMP biosynthesis via de novo pathway in Helicobacter pylori (strain J99 / ATCC 700824) (Campylobacter pylori J99)

Class: Purine metabolism

Sub-pathway: AMP from IMP
Step 1 of 2: Adenylosuccinate synthetase, gene purA (jhp_0239), UniProt Q9ZMI1, EC 6.3.4.4
  IMP + L-aspartate + GTP = N(6)-(1,2-dicarboxyethyl)-AMP + GDP + phosphate + 2 H(+) [RHEA:15753]
  Cofactors: Mg(2+)
  Location: Cytoplasm
  Function: Plays an important role in the de novo pathway of purine nucleotide biosynthesis. Catalyzes the first committed step in the biosynthesis of AMP from IMP.
  Evidence for the pathway: by sequence model
Step 2 of 2: Adenylosuccinate lyase, gene purB (jhp_1039), UniProt Q9ZKA2, EC 4.3.2.2
  N(6)-(1,2-dicarboxyethyl)-AMP => fumarate + AMP [RHEA:16853]
  (2S)-2-[5-amino-1-(5-phospho-beta-D-ribosyl)imidazole-4-carboxamido]succinate => 5-amino-1-(5-phospho-beta-D-ribosyl)imidazole-4-carboxamide + fumarate [RHEA:23920]
